# Bin1-Dnm1-Ehbp1 complex

Organism: Mus musculus
Source: CORUM
Purification: pull down
Reference: PMID 26833786

Subunits (3):
- Bin1 (bridging integrator 1): Myc box-dependent-interacting protein 1
- Dnm1 (dynamin 1): Dynamin-1
- Ehbp1 (EH domain binding protein 1): EH domain-binding protein 1

Synonyms: EHBP1L1\u2013Bin1\u2013dynamin complex
